# photosystem I subunit IV
KEGG ortholog K02693
Symbol: psaE

[Pathways]
- Photosynthesis (map00195)
- Metabolic pathways (map01100)

[Modules]
- Photosystem I (M00163)

[Functional classification]
- KEGG Orthology (KO) > Brite Hierarchies > Protein families: metabolism > Photosynthesis proteins
- Photosynthesis proteins > Photosystem and electron transport system > Photosystem I (P700 chlorophyll a) [OT] > Main subunits

[Genes in model organisms]
- Arabidopsis thaliana (thale cress): PSAE-2, PSAE-1
- Oryza sativa japonica (Japanese rice): 4343070
- Synechocystis sp. PCC 6803: psaE
